Organism: Streptomyces pratensis (strain ATCC 33331 / IAF-45CD)

Member: (+)-(1(10)E,4E,6S,7R)-germacradien-6-ol synthase, gene Sfla_1617, UniProt E8W6C7, EC 4.2.3.166
  (2E,6E)-farnesyl diphosphate + H2O = (+)-(1(10)E,4E,6S,7R)-germacradien-6-ol + diphosphate [RHEA:12192]
  Cofactors: Mg(2+)
  Evidence for the pathway: curator inference

Pathway: terpenoid biosynthesis (secondary metabolite biosynthesis) in Streptomyces pratensis (strain ATCC 33331 / IAF-45CD).
